D-glycero-D-manno-heptose 7-phosphate biosynthesis in Yersinia pestis (strain Pestoides F)

Class: Carbohydrate biosynthesis

Sub-pathway: D-glycero-alpha-D-manno-heptose 7-phosphate and D-glycero-beta-D-manno-heptose 7-phosphate from sedoheptulose 7-phosphate
Step 1 of 1: Phosphoheptose isomerase, gene gmhA (YPDSF_2871), UniProt A4TPM1, EC 5.3.1.28
  2 D-sedoheptulose 7-phosphate = D-glycero-alpha-D-manno-heptose 7-phosphate + D-glycero-beta-D-manno-heptose 7-phosphate [RHEA:27489]
  Cofactors: Zn(2+)
  Location: Cytoplasm
  Function: Catalyzes the isomerization of sedoheptulose 7-phosphate in D-glycero-D-manno-heptose 7-phosphate.
  Evidence for the pathway: by sequence model
